EC 1.8.1.9: thioredoxin-disulfide reductase (BRENDA) (part 13 of 22)

kcat/KM:
- 0.075 mM-1 s-1 for 5,5'-dithio-bis(2-nitrobenzoic acid) (pH 8.0, 30°C); Babesia bovis [Regner 2014]
- 0.1 mM-1 s-1 for 5,5'-dithio-bis(2-nitrobenzoic acid) (truncated mutant, pH 7.2, temperature not specified in the publication); Euglena gracilis [Tamaki 2015]
- 0.17 mM-1 s-1 for 5,5'-dithiobis(2-nitrobenzoic acid) (with NADH as cosubstrate, in 50 mM potassium phosphate, pH 7.0, 2 mM EDTA at 30°C); Entamoeba histolytica [Arias 2012]
- 0.22 mM-1 s-1 for 5,5'-dithiobis(2-nitrobenzoic acid) (wild type enzyme, in 50 mM potassium phosphate at pH 7.0); Drosophila melanogaster [Lacey 2008]
- 0.23 mM-1 s-1 for 5,5'-dithiobis(2-nitrobenzoic acid) (with NADPH as cosubstrate, in 50 mM potassium phosphate, pH 7.0, 2 mM EDTA at 30°C); Entamoeba histolytica [Arias 2012]
- 0.38 mM-1 s-1 for 5,5'-dithio-bis(2-nitrobenzoic acid) (pH 7.2, temperature not specified in the publication); Euglena gracilis [Tamaki 2015]
- 0.6 mM-1 s-1 for NADH (in 50 mM potassium phosphate, pH 7.0, 1 mM EDTA, temperature not specified in the publication); Solanum lycopersicum [Dai 2011]
- 1.1 mM-1 s-1 for NADH (cosubstrate: 5,5'-dithiobis(2-nitrobenzoic acid), pH and temperature not specified in the publication); Methanosarcina acetivorans [McCarver 2014]
- 10 mM-1 s-1 for Escherichia coli thioredoxin (pH 8.0, 30°C); Babesia bovis [Regner 2014]
- 10200 mM-1 s-1 for Hordeum vulgare thioredoxin 2 mutant E86A (mutant N139A, pH 7.5, temperature not specified in the publication); Hordeum vulgare subsp. vulgare [Kirkensgaard 2014]
- 103.3 mM-1 s-1 for NADPH (cosubstrate: 5,5'-dithiobis(2-nitrobenzoic acid), pH and temperature not specified in the publication); Methanosarcina acetivorans [McCarver 2014]
- 1030 mM-1 s-1 for Hordeum vulgare thioredoxin 2 mutant I51G (wild-type, pH 7.5, temperature not specified in the publication); Hordeum vulgare subsp. vulgare [Kirkensgaard 2014]
- 1050 mM-1 s-1 for Arabidopsis thaliana thioredoxin 3 (mutant M43A, pH 7.5, temperature not specified in the publication); Hordeum vulgare subsp. vulgare [Kirkensgaard 2014]
- 10620 mM-1 s-1 for 5-hydroxy-1,4-naphthoquinone (wild type enzyme, in TE buffer, at 20°C); Rattus norvegicus [Cheng 2009]
- 1170 mM-1 s-1 for NADPH (pH 7.8, 37°C); Haemonchus contortus [Lu 2013]
- 1220 mM-1 s-1 for NADPH (pH 7.2, temperature not specified in the publication); Euglena gracilis [Tamaki 2015]
- 1230 mM-1 s-1 for thioredoxin (in 50 mM potassium phosphate, pH 7.0, 1 mM EDTA, temperature not specified in the publication); Solanum lycopersicum [Dai 2011]
- 12300 mM-1 s-1 for Arabidopsis thaliana thioredoxin 3 (pH 7.5, temperature not specified in the publication); Arabidopsis thaliana [Kirkensgaard 2014]
- 13.7 mM-1 s-1 for thioredoxin disulfide (Methanosarcina acetivorans thioredoxin 7, cosubstrate: NADPH, pH and temperature not specified in the publication); Methanosarcina acetivorans [McCarver 2014]
- 140 mM-1 s-1 for Hordeum vulgare thioredoxin 2 (pH 7.5, temperature not specified in the publication); Arabidopsis thaliana [Kirkensgaard 2014]
- 140 mM-1 s-1 for NADPH (with 5,5'-dithiobis(2-nitrobenzoic acid) as cosubstrate, in 50 mM potassium phosphate, pH 7.0, 2 mM EDTA at 30°C); Entamoeba histolytica [Arias 2012]
- 1490 mM-1 s-1 for Hordeum vulgare thioredoxin 2 (mutant R140A, pH 7.5, temperature not specified in the publication); Hordeum vulgare subsp. vulgare [Kirkensgaard 2014]
- 14920 mM-1 s-1 for thioredoxin disulfide (purified, recombinant, tetrameric enzyme); Rattus norvegicus [Rengby 2009]
- 150 mM-1 s-1 for NADPH (in 50 mM potassium phosphate, pH 7.0, 1 mM EDTA, temperature not specified in the publication); Solanum lycopersicum [Dai 2011]
- 1630 mM-1 s-1 for Hordeum vulgare thioredoxin 2 mutant E86A (mutant R140A, pH 7.5, temperature not specified in the publication); Hordeum vulgare subsp. vulgare [Kirkensgaard 2014]
- 1710 mM-1 s-1 for Hordeum vulgare thioredoxin 2 (mutant G225R/G226D/P227V, pH 7.5, temperature not specified in the publication); Hordeum vulgare subsp. vulgare [Kirkensgaard 2014]
- 1737 mM-1 s-1 for Lipoamide (isoform TrxR1, in 50 mM Tris-HCl, 1 mM EDTA, pH 8.0, at 37°C); Homo sapiens [Rackham 2011]
- 178 mM-1 s-1 for 5,5'-dithiobis(2-nitrobenzoic acid) (isoform TrxR1, in 50 mM Tris-HCl, 1 mM EDTA, pH 7.0, at 37°C); Homo sapiens [Rackham 2011]
- 183.3 mM-1 s-1 for 5,5'-dithiobis(2-nitrobenzoic acid) (purified, recombinant, tetrameric enzyme); Rattus norvegicus [Rengby 2009]
- 1900 mM-1 s-1 for thioredoxin disulfide (pH 7.0, 30°C); Leptospira biflexa serovar Patoc [Sasoni 2016]
- 2.48 mM-1 s-1 for NADH (truncated mutant, pH 7.2, temperature not specified in the publication); Euglena gracilis [Tamaki 2015]
- 21.2 mM-1 s-1 for 5,5'-dithiobis(2-nitrobenzoic acid) (isoform TrxR2, in 50 mM Tris-HCl, 1 mM EDTA, pH 7.0, at 37°C); Homo sapiens [Rackham 2011]
- 228 mM-1 s-1 for Hordeum vulgare thioredoxin 2 (mutant W42A, pH 7.5, temperature not specified in the publication); Hordeum vulgare subsp. vulgare [Kirkensgaard 2014]
- 250 mM-1 s-1 for NADPH (pH 8.0, 30°C); Babesia bovis [Regner 2014]
- 2550 mM-1 s-1 for Arabidopsis thaliana thioredoxin 3 (mutant N45A/D46A, pH 7.5, temperature not specified in the publication); Hordeum vulgare subsp. vulgare [Kirkensgaard 2014]
- 26.5 mM-1 s-1 for NADPH (pH 7.2, temperature not specified in the publication); Euglena gracilis [Tamaki 2015]
- 260 mM-1 s-1 for thioredoxin (with NADPH as cosubstrate, in 50 mM potassium phosphate, pH 7.0, 2 mM EDTA at 30°C); Entamoeba histolytica [Arias 2012]
- 2800 mM-1 s-1 for NADPH (pH 7.0, 30°C); Leptospira interrogans serovar Copenhageni [Sasoni 2016]
- 282 mM-1 s-1 for Arabidopsis thaliana thioredoxin 3 (mutant Delta42-47, pH 7.5, temperature not specified in the publication); Hordeum vulgare subsp. vulgare [Kirkensgaard 2014]
- 31000 mM-1 s-1 for thioredoxin 3 (wild type enzyme, pH and temperature not specified in the publication); Saccharomyces cerevisiae [Oliveira 2010]
- 31700 mM-1 s-1 for thioredoxin disulfide (purified, recombinant, dimeric enzyme); Rattus norvegicus [Rengby 2009]
- 3300 mM-1 s-1 for Hordeum vulgare thioredoxin 2 (mutant N45A/D46A, pH 7.5, temperature not specified in the publication); Hordeum vulgare subsp. vulgare [Kirkensgaard 2014]
- 333.5 mM-1 s-1 for 5,5'-dithiobis(2-nitrobenzoic acid) (wild type enzyme, 10 mM potassium phosphate buffer (pH 7.0) containing 10 mM EDTA, at 25°C); Homo sapiens [Yuan 2010]
- 34000 mM-1 s-1 for thioredoxin 1 (wild type enzyme, pH and temperature not specified in the publication); Saccharomyces cerevisiae [Oliveira 2010]
- 361 mM-1 s-1 for Arabidopsis thaliana thioredoxin 3 (mutant W42A/M43A, pH 7.5, temperature not specified in the publication); Hordeum vulgare subsp. vulgare [Kirkensgaard 2014]
- 3700 mM-1 s-1 for thioredoxin disulfide (pH 7.0, 30°C); Leptospira interrogans serovar Copenhageni [Sasoni 2016]
- 372 mM-1 s-1 for Lipoamide (isoform TrxR2, in 50 mM Tris-HCl, 1 mM EDTA, pH 8.0, at 37°C); Homo sapiens [Rackham 2011]
- 398.5 mM-1 s-1 for NADPH (truncated mutant, pH 7.2, temperature not specified in the publication); Euglena gracilis [Tamaki 2015]
- 4.33 mM-1 s-1 for 5,5'-dithio-bis(2-nitrobenzoic acid) (pH 7.2, temperature not specified in the publication); Euglena gracilis [Tamaki 2015]
- 4.78 mM-1 s-1 for 5,5'-dithiobis(2-nitrobenzoic acid) (truncated thioredoxin reductase missing its final eight amino acids, in 50 mM potassium phosphate at pH 7.0); Caenorhabditis elegans [Lacey 2008]
- 41450 mM-1 s-1 for thioredoxin disulfide (mutant enzyme Y116I, in TE buffer, at 20°C); Rattus norvegicus [Cheng 2009]
- 42 mM-1 s-1 for 5,5'-dithio-bis(2-nitrobenzoic acid) (pH 7.8, 37°C); Haemonchus contortus [Lu 2013]
- 42150 mM-1 s-1 for thioredoxin disulfide (mutant enzyme Y116T, in TE buffer, at 20°C); Rattus norvegicus [Cheng 2009]
- 4240 mM-1 s-1 for Arabidopsis thaliana thioredoxin 3 (mutant W42A, pH 7.5, temperature not specified in the publication); Hordeum vulgare subsp. vulgare [Kirkensgaard 2014]
- 45.33 mM-1 s-1 for 5,5'-dithiobis(2-nitrobenzoic acid) (wild type enzyme, in 50 mM potassium phosphate at pH 7.0); Mus musculus [Lacey 2008]
- 470 mM-1 s-1 for ebsulfur (pH 7.5, temperature not specified in the publication); Escherichia coli [Lu 2013]
- 495 mM-1 s-1 for 5,5'-dithiobis(2-nitrobenzoic acid) (purified, recombinant, dimeric enzyme); Rattus norvegicus [Rengby 2009]
- 5.27 mM-1 s-1 for 5,5'-dithiobis(2-nitrobenzoic acid) (truncated thioredoxin reductase missing its final eight amino acids, in 50 mM potassium phosphate at pH 7.0); Drosophila melanogaster [Lacey 2008]
- 5.45 mM-1 s-1 for 5,5'-dithiobis(2-nitrobenzoic acid) (wild type enzyme, in 50 mM potassium phosphate at pH 7.0); Caenorhabditis elegans [Lacey 2008]
- 5.6 mM-1 s-1 for Lipoamide (mutant enzyme Y116T, in TE buffer, at 20°C); Rattus norvegicus [Cheng 2009]
- 513.3 mM-1 s-1 for 5,5'-dithiobis(2-nitrobenzoic acid) (mutant enzyme Y116I, in TE buffer, at 20°C); Rattus norvegicus [Cheng 2009]
- 52000 mM-1 s-1 for thioredoxin 2 (mutant enzyme K137A, pH and temperature not specified in the publication); Saccharomyces cerevisiae [Oliveira 2010]
- 526.7 mM-1 s-1 for 5,5'-dithiobis(2-nitrobenzoic acid) (mutant enzyme Y116T, in TE buffer, at 20°C); Rattus norvegicus [Cheng 2009]
- 5340 mM-1 s-1 for Arabidopsis thaliana thioredoxin 3 (mutant G225R/G226D/P227V, pH 7.5, temperature not specified in the publication); Hordeum vulgare subsp. vulgare [Kirkensgaard 2014]
- 5410 mM-1 s-1 for Hordeum vulgare thioredoxin 2 (mutant G222D/A223G/G224E, pH 7.5, temperature not specified in the publication); Hordeum vulgare subsp. vulgare [Kirkensgaard 2014]
- 5490 mM-1 s-1 for Hordeum vulgare thioredoxin 2 mutant G57P (wild-type, pH 7.5, temperature not specified in the publication); Hordeum vulgare subsp. vulgare [Kirkensgaard 2014]
- 58.33 mM-1 s-1 for 5,5'-dithiobis(2-nitrobenzoic acid) (truncated thioredoxin reductase missing its final eight amino acids, in 50 mM potassium phosphate at pH 7.0); Mus musculus [Lacey 2008]
- 590 mM-1 s-1 for NADPH (pH 7.0, 30°C); Leptospira biflexa serovar Patoc [Sasoni 2016]
- 60.5 mM-1 s-1 for ebsulfur disulfide (pH 7.5, temperature not specified in the publication); Escherichia coli [Lu 2013]
- 600 mM-1 s-1 for thioredoxin 41 (with NADPH as cosubstrate, in 50 mM potassium phosphate, pH 7.0, 2 mM EDTA at 30°C); Entamoeba histolytica [Arias 2012]
- 6000 mM-1 s-1 for Arabidopsis thaliana thioredoxin 3 (wild-type, pH 7.5, temperature not specified in the publication); Hordeum vulgare subsp. vulgare [Kirkensgaard 2014]
- 6180 mM-1 s-1 for Hordeum vulgare thioredoxin 2 (mutant N139A, pH 7.5, temperature not specified in the publication); Hordeum vulgare subsp. vulgare [Kirkensgaard 2014]
- 63.1 mM-1 s-1 for Escherichia coli thioredoxin (wild-type, pH 7.5, temperature not specified in the publication); Hordeum vulgare subsp. vulgare [Kirkensgaard 2014]
- 6330 mM-1 s-1 for Hordeum vulgare thioredoxin 2 (mutant G225R/G226D, pH 7.5, temperature not specified in the publication); Hordeum vulgare subsp. vulgare [Kirkensgaard 2014]
- 65940 mM-1 s-1 for thioredoxin disulfide (wild type enzyme, in TE buffer, at 20°C); Rattus norvegicus [Cheng 2009]
- 667 mM-1 s-1 for lipoic acid (isoform TrxR1, in 50 mM Tris-HCl, 1 mM EDTA, pH 8.0, at 37°C); Homo sapiens [Rackham 2011]
- 6800 mM-1 s-1 for Hordeum vulgare thioredoxin 2 (wild-type, pH 7.5, temperature not specified in the publication); Hordeum vulgare subsp. vulgare [Kirkensgaard 2014]
- 7.5 mM-1 s-1 for Lipoamide (mutant enzyme Y116I, in TE buffer, at 20°C); Rattus norvegicus [Cheng 2009]
- 713 mM-1 s-1 for Hordeum vulgare thioredoxin 2 (mutant M43A, pH 7.5, temperature not specified in the publication); Hordeum vulgare subsp. vulgare [Kirkensgaard 2014]
- 73000 mM-1 s-1 for thioredoxin 2 (wild type enzyme, pH and temperature not specified in the publication); Saccharomyces cerevisiae [Oliveira 2010]
- 7343 mM-1 s-1 for 5-hydroxy-1,4-naphthoquinone (mutant enzyme Y116I, in TE buffer, at 20°C); Rattus norvegicus [Cheng 2009]
- 7460 mM-1 s-1 for Arabidopsis thaliana thioredoxin 3 (mutant G225R/G226D, pH 7.5, temperature not specified in the publication); Hordeum vulgare subsp. vulgare [Kirkensgaard 2014]
- 748.3 mM-1 s-1 for 5,5'-dithiobis(2-nitrobenzoic acid) (wild type enzyme, in TE buffer, at 20°C); Rattus norvegicus [Cheng 2009]
- 75 mM-1 s-1 for thioredoxin (with NADH as cosubstrate, in 50 mM potassium phosphate, pH 7.0, 2 mM EDTA at 30°C); Entamoeba histolytica [Arias 2012]
- 7557 mM-1 s-1 for 5-hydroxy-1,4-naphthoquinone (mutant enzyme Y116T, in TE buffer, at 20°C); Rattus norvegicus [Cheng 2009]
- 80 mM-1 s-1 for Babesia bovis thioredoxin (pH 8.0, 30°C); Babesia bovis [Regner 2014]
- 84 mM-1 s-1 for NADH (with 5,5'-dithiobis(2-nitrobenzoicacid) as cosubstrate, in 50 mM potassium phosphate, pH 7.0, 2 mM EDTA at 30°C); Entamoeba histolytica [Arias 2012]
- 880 mM-1 s-1 for thioredoxin 41 (with NADH as cosubstrate, in 50 mM potassium phosphate, pH 7.0, 2 mM EDTA at 30°C); Entamoeba histolytica [Arias 2012]
- 890 mM-1 s-1 for thioredoxin 8 (with NADH as cosubstrate, in 50 mM potassium phosphate, pH 7.0, 2 mM EDTA at 30°C); Entamoeba histolytica [Arias 2012]
- 9230 mM-1 s-1 for Hordeum vulgare thioredoxin 2 mutant E86A (wild-type, pH 7.5, temperature not specified in the publication); Hordeum vulgare subsp. vulgare [Kirkensgaard 2014]
- 95 mM-1 s-1 for 5,5'-dithiobis(2-nitrobenzoic acid) (with NADPH as cosubstrate, in 50 mM potassium phosphate, pH 7.0, 1 mM EDTA, temperature not specified in the publication); Solanum lycopersicum [Dai 2011]
- 950 mM-1 s-1 for thioredoxin 8 (with NADPH as cosubstrate, in 50 mM potassium phosphate, pH 7.0, 2 mM EDTA at 30°C); Entamoeba histolytica [Arias 2012]
- 9620 mM-1 s-1 for Arabidopsis thaliana thioredoxin 3 (mutant G222D/A223G/G224E, pH 7.5, temperature not specified in the publication); Hordeum vulgare subsp. vulgare [Kirkensgaard 2014]
- 9840 mM-1 s-1 for Hordeum vulgare thioredoxin 1 (wild-type, pH 7.5, temperature not specified in the publication); Hordeum vulgare subsp. vulgare [Kirkensgaard 2014]

Specific activity:
- 3 different assay methods; Escherichia coli [Gleason 1990]
- coupled assay; Corynebacterium nephridii [McFarlan 1989]
- enzyme quantification by immunochemical method, investigation of cross-reactivity of specific antibodies with enzymes from other species, calf tissue overview; Bos taurus [Martinez-Galisteo 1995]
- hemolysate TR activity ranges from 0.05-1.212 mU/mg hemoglobin at baseline and 0.06-1.98 mU/mg hemoglobin at 6 months; Homo sapiens [Karunasinghe 2006]
- quantification by DTNB coupled assay method; Plasmodium falciparum [Krnajski 2000]
- several mutants with different substrates; Rattus norvegicus [Zhong 2000]
- wild-type and chimeric mutants with and without amino acid exchanges; Escherichia coli [Reynolds 2000]
- 0.003 µmol/min/mg (TrxR-16 mutant K29R/H108Y/A119N/V478E); Homo sapiens [Urig 2006]
- 0.007 µmol/min/mg (TrxR-16 mutant K29R/H108Y); Homo sapiens [Urig 2006]
- 0.016 µmol/min/mg (TrxR-16 mutant K29R); Homo sapiens [Urig 2006]
- 0.025 µmol/min/mg (TrxR-16, TrxR lacking the last 16 C-terminal amino acids); Homo sapiens [Urig 2006]
- 0.035 µmol/min/mg (mutant U498C); Homo sapiens [Urig 2006]
- 0.044 µmol/min/mg (substrate S-nitrosoglutathione, pH 7.8, 37°C); Haemonchus contortus [Lu 2013]
- 0.068 µmol/min/mg (substrate sodium selenite, pH 7.8, 37°C); Haemonchus contortus [Lu 2013]
- 0.2 µmol/min/mg (purified double mutant C535S/C88A as homodimer, insulin coupled assay); Plasmodium falciparum [Krnajski 2000]
- 0.22 µmol/min/mg (mutant H509Q, coupled assay with DTNB); Plasmodium falciparum [Gilberger 1997]
- 0.3 µmol/min/mg (activity with 5,5'-dithiobis(2-nitrobenzoic acid) and NADPH, pH and temperature not specified in the publication); Methanosarcina acetivorans [McCarver 2014]
- 0.3 µmol/min/mg (purified mutant C535S as homodimer, insulin coupled assay); Plasmodium falciparum [Krnajski 2000]
- 0.4 µmol/min/mg (homodimer of mutant C88A, insulin coupled assay); Plasmodium falciparum [Krnajski 2000]
- 0.4 µmol/min/mg (purified double mutant C535S/C88A as heterodimer with the wild-type, insulin coupled assay); Plasmodium falciparum [Krnajski 2000]
- 0.495 µmol/min/mg (substrate ebselen, pH 7.8, 37°C); Haemonchus contortus [Lu 2013]
- 0.5 µmol/min/mg (activity with 5,5'-dithiobis(2-nitrobenzoic acid) and NADH, pH and temperature not specified in the publication); Methanosarcina acetivorans [McCarver 2014]
- 0.55 µmol/min/mg (truncated mutant, pH 7.2, temperature not specified in the publication); Euglena gracilis [Tamaki 2015]
- 0.595 µmol/min/mg (purified enzyme); Rattus norvegicus [Larsson 1973]
- 0.77 µmol/min/mg (enzyme from cell-free extract, with NADPH, in 50 mM potassium phosphate buffer (pH 7.0), at 22°C); Deinococcus radiophilus [Seo 2010]
- 0.92 µmol/min/mg (pH 7.2, temperature not specified in the publication); Euglena gracilis [Tamaki 2015]
- 1.5 µmol/min/mg (purified mutant C535A as heterodimer with the wild-type, insulin coupled assay); Plasmodium falciparum [Krnajski 2000]
- 10.3 µmol/min/mg (GSSG + NADPH); Taenia crassiceps [Rendon 2004]
- 103 µmol/min/mg (purified enzyme); Saccharomyces cerevisiae [Speranza 1973]
- 13.9 µmol/min/mg (mitochondrial isoform); Bos taurus [Watabe 1999]
- 14.1 µmol/min/mg (using thioredoxin disulfide and NADPH as substrates, at 25°C); Emiliania huxleyi [Araie 2008]
- 150.6 µmol/min/mg (using 5,5'-dithiobis(2-nitrobenzoic acid) and NADPH as substrates, at 25°C); Emiliania huxleyi [Araie 2008]
- 17.5 µmol/min/mg (thioredoxin disulfide + NADPH); Taenia crassiceps [Rendon 2004]
- 2.2 µmol/min/mg (purified mutant C88A as heterodimer with the wild-type, insulin coupled assay); Plasmodium falciparum [Krnajski 2000]
- 20 µmol/min/mg; Spinacia oleracea [Florencio 1988]
- 22 µmol/min/mg (purified enzyme, coupled assay with DTNB); Escherichia coli, Bos taurus [Watabe 1999]
- 29.7 µmol/min/mg (wild type enzyme, in 50 mM potassium phosphate (pH 7.0), at 20°C); Acidithiobacillus ferrooxidans [Wang 2009]
- 3.9 µmol/min/mg (purified wild-type enzyme, insulin coupled assay); Plasmodium falciparum [Krnajski 2000]
- 31 µmol/min/mg (DTNB coupled assay, purified enzyme); Homo sapiens [Tamura 1996]
- 33.8 µmol/min/mg (purified enzyme); Homo sapiens [Oblong 1993]
- 35 µmol/min/mg (purified enzyme, coupled assay with DTNB); Rattus norvegicus [Luthman 1982]
- 36.4 µmol/min/mg (using thioredoxin disulfide, insulin, and NADPH as substrates, at 25°C); Emiliania huxleyi [Araie 2008]
- 367.7 µmol/min/mg (after 478fold purification, with NADPH, in 50 mM potassium phosphate buffer (pH 7.0), at 22°C); Deinococcus radiophilus [Seo 2010]
- 4.3 µmol/min/mg (mutant H509A, coupled assay with DTNB); Plasmodium falciparum [Gilberger 1997]
- 4.3 µmol/min/mg (wild-type enzyme, coupled assay with DTNB); Plasmodium falciparum [Gilberger 1997]
- 4.6 µmol/min/mg (purified enzyme, coupled assay with DTNB); Allochromatium vinosum [Johnson 1984]
- 42 µmol/min/mg (purified enzyme, coupled assay with DTNB); Homo sapiens [Lik-Shing Tsang 1981]
- 5.1 µmol/min/mg (mutant enzyme C145S, in 50 mM potassium phosphate (pH 7.0), at 20°C); Acidithiobacillus ferrooxidans [Wang 2009]
- 5.5 µmol/min/mg (mutant enzyme C142S, in 50 mM potassium phosphate (pH 7.0), at 20°C); Acidithiobacillus ferrooxidans [Wang 2009]
- 5.6 µmol/min/mg (mutant enzyme C145A, in 50 mM potassium phosphate (pH 7.0), at 20°C); Acidithiobacillus ferrooxidans [Wang 2009]
- 58 µmol/min/mg (purified enzyme); Escherichia coli [Moore 1964]
- 6 µmol/min/mg (substrate 5,5'-dithio-bis(2-nitrobenzoic acid), pH 7.8, 37°C); Haemonchus contortus [Lu 2013]
- 6.4 µmol/min/mg (mutant enzyme C142A, in 50 mM potassium phosphate (pH 7.0), at 20°C); Acidithiobacillus ferrooxidans [Wang 2009]
- 67 µmol/min/mg (purified enzyme); Escherichia coli [Pigiet 1977]
- 7.32 µmol/min/mg (pH 7.2, temperature not specified in the publication); Euglena gracilis [Tamaki 2015]

Function:
- NTRC can be considered as a TRX that bears its own NTR, which might explain the high catalytic efficiency of the enzyme. The catalytically active form of NTRC is a homodimer arranged in a head-to-tail conformation, which interacts with 2-Cys PRXs through the TRX domain with high affinity for NADPH; Arabidopsis thaliana [Cejudo 2021]
- drug target (anti-cancer target. Selenocysteine is important for the biological functions of mammalian TrxR and distinguishes it from prokaryotic thioredoxin reductases. Therefore it is a promising drug target); Homo sapiens [Ren 2018]
- drug target (drug-resistant Staphylococcus aureus, especially methicillin-resistant (MRSA) and vancomycin-resistant Staphylococcus aureus (VRSA), pose a great threat to human health globally. The Trx system in GSH-deficient pathogens is a viable antibacterial drug target); Staphylococcus aureus [Liao 2017]
- drug target (ebselen as an inhibitor of thiol-dependent enzymes in pathogens); Escherichia coli [Ren 2018]
- evolution (based on sequence analysis, YpdA belongs to the pyridine nucleotide-disulfide oxidoreductase family of proteins that use flavin adenine dinucleotide (FAD) to transport reducing equivalents from NAD(P)H to cysteine residues); Staphylococcus aureus [Mikheyeva 2019]
- malfunction (TrxR knocked out parasites are non-viable); Plasmodium berghei [Kapoor 2009]
- malfunction (Trxrd2-/- cells are more susceptible to glutathione depletion. Loss of Trxrd2 results in enhanced peroxynitrite steady-state levels in both vascular endothelial cells and vessels); Mus musculus [Kameritsch 2021]
- malfunction (Txnrd1 knock-out cells cannot be rescued from glutathione depletion-induced cell death either by antioxidants, xCT overexpression, or co-culturing with xCT-overexpressing cells that condition the medium with Cys); Rattus norvegicus [Mandal 2010]
- malfunction (YpdA overexpression confers greater resistance to stress. The YpdA G10A mutant protein is unable to consume NADPH or NADH. Carbohydrate metabolism is mostly down regulated in the mutant, reduced fitness of the ypdA mutant in the competitive fitness assays with the wild-type in chemical defined medium. Decreased fitness of the ypdA mutant results in reduced survival in neutrophils (PMNs). The ypdA mutant survives less well than the parent and the complemented mutant. The survival of SH1000 (BSH null strain), akin to the ypdA mutant, is also less than the parent and complemented mutant in this assay); Staphylococcus aureus [Mikheyeva 2019]
- malfunction (ablation of cytosolic thioredoxin reductase (Txnrd1) or mitochondrial thioredoxin reductase (Txnrd2) yields embryonic lethal phenotypes); Mus musculus [Conrad 2009]
- malfunction (cells deficient in isoformTR1 are particularly sensitive to diamide, while isoform TR3-knockdown cells are more sensitive to hydrogen peroxide); Mus musculus [Turanov 2010a]
- malfunction (in plants with altered content of the NADPH-dependent chloroplast thioredoxin system, the strict correlation between lumenal pH and non-photochemical quenching is partially lost); Arabidopsis thaliana [Nikkanen 2019]
- malfunction (in the absence of NTRC, imbalanced metabolic activities presumably modulate the chloroplast retrograde signals, leading to altered expression of nuclear genes and, ultimately, to the formation of the pleiotrophic phenotypes in ntrc mutant plants); Arabidopsis thaliana [Lepistoe 2009]
- malfunction (inhibition of mitochondrial thioredoxin reductase leads to oxidation of downstream enzymes such as thioredoxin and peroxiredoxin); Rattus norvegicus [Rigobello 2010]
- malfunction (reporter gene transactivation by human p53 is inhibited in budding yeast lacking the TRR1 gene encoding thioredoxin reductase. Decreased reporter gene activity in thioredoxin reductase null cells is due to reduced p53 specific activity rather than reduced p53 protein levels); Saccharomyces cerevisiae [Stoner 2009]
- malfunction (stable knockdown of TxnRd1 in both HeLa and FaDu cells nearly abolishes curcumin-mediated radiosensitization. TxnRd1 knockdown cells show decreased radiation-induced reactive oxygen species and sustained extracellular signal-regulated kinase 1/2 activation); Homo sapiens [Javvadi 2010]
- malfunction (truncated polypeptides containing either the NTR or the TRX domain of NTRC showed that this novel enzyme could display both activities. Overexpression of 2-Cys PRXs, which has no significant effect in wild-type plants, resultes in further growth impairment in the ntrc mutant background (lacking individual TRXs), showing that the severity of the ntrc phenotype depends on 2-Cys PRXs levels. Very severe growth inhibition phenotypes of mutants combining the deficiencies of NTRC and TRXs f or x are also rescued by decreasing the contents of 2-Cys PRXs); Arabidopsis thaliana [Cejudo 2021]

References:
[Pigiet 1977] Pigiet, V.P.; Conley, R.R. Purification of thioredoxin, thioredoxin reductase, and glutathione reductase by affinity chromatography (1977), J. Biol. Chem., 252, 6367-6372.
[Gleason 1990] Gleason, F.K.; Lim, C.J.; Gerami-Nejad, M.; Fuchs, J.A. Characterization of Escherichia coli thioredoxins with altered active site residues (1990), Biochemistry, 29, 3701-3709.
[McFarlan 1989] McFarlan, S.C.; Hogenkamp, H.P.C.; Eccleston, E.D.; Howard, J.B.; Fuchs, J.A. Purification, characterization and revised amino acid sequence of a second thioredoxin from Corynebacterium nephridii [published erratum appears in Eur J Biochem 1989 Apr 1;180(3):603] (1989), Eur. J. Biochem., 179, 389-398.
[Florencio 1988] Florencio, F.J.; Yee, B.C.; Johnson, T.C.; Buchanan, B. An NADP/thioredoxin system in leaves: purification and characterization of NADP-thioredoxin reductase and thioredoxin h from spinach (1988), Arch. Biochem. Biophys., 266, 496-507.
[Johnson 1984] Johnson, T.C.; Crawford, N.A.; Buchanan, B.B. Thioredoxin system of the photosynthetic anaerobe Chromatium vinosum (1984), J. Bacteriol., 158, 1061-1069.
[Luthman 1982] Luthman, M.; Holmgren, A. Rat liver thioredoxin and thioredoxin reductase: purification and characterization (1982), Biochemistry, 21, 6628-6633.
[Lik-Shing Tsang 1981] Lik-Shing Tsang, M.; Weatherbee, J.A. Thioredoxin, glutaredoxin, and thioredoxin reductase from cultured HeLa cells (1981), Proc. Natl. Acad. Sci. USA, 78, 7478-7482.
[Speranza 1973] Speranza, M.L.; Ronchi, S.; Minchiotti, L. Purification and characterization of yeast thioredoxin reductase (1973), Biochim. Biophys. Acta, 327, 274-281.
[Larsson 1973] Larsson, A. Thioredoxin reductase from rat liver (1973), Eur. J. Biochem., 35, 346-349.
[Moore 1964] Moore, E.C.; Reichard, P.; Thelander, L. Enzymatic synthesis of desoxyribonucleotides. V. Purification and properties of thioredoxin reductase from Escherichia coli B (1964), J. Biol. Chem., 239, 3445-3452.
[Oblong 1993] Oblong, J.E.; Gasdaska, P.Y.; Sherrill, K.; Powis, G. Purification of human thioredoxin reductase: properties and characterization by absorption and circular dichroism spectroscopy (1993), Biochemistry, 32, 7271-7277.
[Martinez-Galisteo 1995] Martinez-Galisteo, E.; Padilla, C.A.; Holmgren, A.; Barcena, J.A. Characterization of mammalian thioredoxin reductase, thioredoxin and glutaredoxin by immunochemical methods (1995), Comp. Biochem. Physiol. B, 111, 17-25.
[Krnajski 2000] Krnajski, Z.; Gilberger, T.W.; Walter, R.D.; Muller, S. Intersubunit interactions in Plasmodium falciparum thioredoxin reductase (2000), J. Biol. Chem., 275, 40874-40878.
[Tamura 1996] Tamura, T.; Stadtman, T.C. A new selenoprotein from human lung adenocarcinoma cells: purification, properties, and thioredoxin reductase activity (1996), Proc. Natl. Acad. Sci. USA, 93, 1006-1011.
[Zhong 2000] Zhong, L.; Holmgren, A. Essential role of selenium in the catalytic activities of mammalian thioredoxin reductase revealed by characterization of recombinant enzymes with selenocysteine mutations (2000), J. Biol. Chem., 275, 18121-18128.
[Gilberger 1997] Gilberger, T.W.; Walter, R.D.; Muller, S. Identification and characterization of the functional amino acids at the active site of the large thioredoxin reductase from Plasmodium falciparum (1997), J. Biol. Chem., 272, 29584-29589.
[Reynolds 2000] Reynolds, C.M.; Poole, L.B. Attachment of the N-terminal domain of Salmonella typhimurium AhpF to Escherichia coli thioredoxin reductase confers AhpC reductase activity but does not affect thioredoxin reductase activity (2000), Biochemistry, 39, 8859-8869.
[Watabe 1999] Watabe, S.; Makino, Y.; Ogawa, K.; Hiroi, T.; Yamamoto, Y.; Takahashi, S.Y. Mitochondrial thioredoxin reductase in bovine adrenal cortex its purification, properties, nucleotide/amino acid sequences, and identification of selenocysteine (1999), Eur. J. Biochem., 264, 74-84.
[Rendon 2004] Rendon, J.L.; del Arenal, I.P.; Guevara-Flores, A.; Uribe, A.; Plancarte, A.; Mendoza-Hernandez, G. Purification, characterization and kinetic properties of the multifunctional thioredoxin-glutathione reductase from Taenia crassiceps metacestode (cysticerci) (2004), Mol. Biochem. Parasitol., 133, 61-69.
[Urig 2006] Urig, S.; Lieske, J.; Fritz-Wolf, K.; Irmler, A.; Becker, K. Truncated mutants of human thioredoxin reductase 1 do not exhibit glutathione reductase activity (2006), FEBS Lett., 580, 3595-3600.
[Karunasinghe 2006] Karunasinghe, N.; Ferguson, L.R.; Tuckey, J.; Masters, J. Hemolysate thioredoxin reductase and glutathione peroxidase activities correlate with serum selenium in a group of New Zealand men at high prostate cancer risk (2006), J. Nutr., 136, 2232-2235.
[Lacey 2008] Lacey, B.M.; Eckenroth, B.E.; Flemer, S.; Hondal, R.J. Selenium in thioredoxin reductase: a mechanistic perspective (2008), Biochemistry, 47, 12810-12821.
[Conrad 2009] Conrad, M. Transgenic mouse models for the vital selenoenzymes cytosolic thioredoxin reductase, mitochondrial thioredoxin reductase and glutathione peroxidase 4 (2009), Biochim. Biophys. Acta, 1790, 1575-1585.
[Wang 2009] Wang, Y.; Zhang, X.; Liu, Q.; Ai, C.; Mo, H.; Zeng, J. Expression, purification and molecular structure modeling of thioredoxin (Trx) and thioredoxin reductase (TrxR) from Acidithiobacillus ferrooxidans (2009), Curr. Microbiol., 59, 35-41.
[Rengby 2009] Rengby, O.; Cheng, Q.; Vahter, M.; Joernvall, H.; Arner, E.S. Highly active dimeric and low-activity tetrameric forms of selenium-containing rat thioredoxin reductase 1 (2009), Free Radic. Biol. Med., 46, 893-904.
[Araie 2008] Araie, H.; Suzuki, I.; Shiraiwa, Y. Identification and characterization of a selenoprotein, thioredoxin reductase, in a unicellular marine haptophyte alga, Emiliania huxleyi (2008), J. Biol. Chem., 283, 35329-35336.
[Cheng 2009] Cheng, Q.; Sandalova, T.; Lindqvist, Y.; Arner, E.S. Crystal structure and catalysis of the selenoprotein thioredoxin reductase 1 (2009), J. Biol. Chem., 284, 3998-4008.
[Turanov 2010a] Turanov, A.A.; Kehr, S.; Marino, S.M.; Yoo, M.H.; Carlson, B.A.; Hatfield, D.L.; Gladyshev, V.N. Mammalian thioredoxin reductase 1: roles in redox homoeostasis and characterization of cellular targets (2010), Biochem. J., 430, 285-293.
[Stoner 2009] Stoner, C.S.; Pearson, G.D.; Koc, A.; Merwin, J.R.; Lopez, N.I.; Merrill, G.F. Effect of thioredoxin deletion and p53 cysteine replacement on human p53 activity in wild-type and thioredoxin reductase null yeast (2009), Biochemistry, 48, 9156-9169.
[Javvadi 2010] Javvadi, P.; Hertan, L.; Kosoff, R.; Datta, T.; Kolev, J.; Mick, R.; Tuttle, S.W.; Koumenis, C. Thioredoxin reductase-1 mediates curcumin-induced radiosensitization of squamous carcinoma cells (2010), Cancer Res., 70, 1941-1950.
[Mandal 2010] Mandal, P.K.; Seiler, A.; Perisic, T.; Koelle, P.; Banjac Canak, A.; Foerster, H.; Weiss, N.; Kremmer, E.; Lieberman, M.W.; Bannai, S.; Kuhlencordt, P.; Sato, H.; Bornkamm, G.W.; Conrad, M. System x(c)- and thioredoxin reductase 1 cooperatively rescue glutathione deficiency (2010), J. Biol. Chem., 285, 22244-22253.
[Kapoor 2009] Kapoor, G.; Banyal, H.S. Glutathione reductase and thioredoxin reductase: novel antioxidant enzymes from Plasmodium berghei (2009), Korean J. Parasitol., 47, 421-424.
[Rigobello 2010] Rigobello, M.P.; Bindoli, A. Mitochondrial thioredoxin reductase purification, inhibitor studies, and role in cell signaling (2010), Methods Enzymol., 474, 109-122.
[Lepistoe 2009] Lepistoe, A.; Kangasjaervi, S.; Luomala, E.M.; Brader, G.; Sipari, N.; Keraenen, M.; Keinaenen, M.; Rintamaeki, E. Chloroplast NADPH-thioredoxin reductase interacts with photoperiodic development in Arabidopsis (2009), Plant Physiol., 149, 1261-1276.
[Oliveira 2010] Oliveira, M.A.; Discola, K.F.; Alves, S.V.; Medrano, F.J.; Guimaraes, B.G.; Netto, L.E. Insights into the specificity of thioredoxin reductase-thioredoxin interactions. A structural and functional investigation of the yeast thioredoxin system (2010), Biochemistry, 49, 3317-3326.
[Arias 2012] Arias, D.G.; Regner, E.L.; Iglesias, A.A.; Guerrero, S.A. Entamoeba histolytica thioredoxin reductase: molecular and functional characterization of its atypical properties (2012), Biochim. Biophys. Acta, 1820, 1859-1866.
[Dai 2011] Dai, C.; Wang, M.H. Isolation and characterization of thioredoxin and NADPH-dependent thioredoxin reductase from tomato (Solanum lycopersicum) (2011), BMB Rep., 44, 692-697.
[Yuan 2010] Yuan, L.; Kim, H. Characterization of human cytosolic thioredoxin reductase by site-specific mutagenesis (2010), Bull. Korean Chem. Soc., 31, 3515-3516.
[Rackham 2011] Rackham, O.; Shearwood, A.M.; Thyer, R.; McNamara, E.; Davies, S.M.; Callus, B.A.; Miranda-Vizuete, A.; Berners-Price, S.J.; Cheng, Q.; Arner, E.S.; Filipovska, A. Substrate and inhibitor specificities differ between human cytosolic and mitochondrial thioredoxin reductases: Implications for development of specific inhibitors (2011), Free Radic. Biol. Med., 50, 689-699.
[Seo 2010] Seo, H.J.; Lee, Y.N. Characterization of Deinococcus radiophilus thioredoxin reductase active with both NADH and NADPH (2010), J. Microbiol., 48, 637-643.
[McCarver 2014] McCarver, A.C.; Lessner, D.J. Molecular characterization of the thioredoxin system from Methanosarcina acetivorans (2014), FEBS J., 281, 4598-7611.
[Regner 2014] Regner, E.L.; Thompson, C.S.; Iglesias, A.A.; Guerrero, S.A.; Arias, D.G. Biochemical characterization of thioredoxin reductase from Babesia bovis (2014), Biochimie, 99, 44-53 .
[Lu 2013] Lu, J.; Vlamis-Gardikas, A.; Kandasamy, K.; Zhao, R.; Gustafsson, T.; Engstrand, L.; Hoffner, S.; Engman, L.; Holmgren, A. Inhibition of bacterial thioredoxin reductase An antibiotic mechanism targeting bacteria lacking glutathione (2013), FASEB J., 27, 1394-1403 .
[Sasoni 2016] Sasoni, N.; Iglesias, A.A.; Guerrero, S.A.; Arias, D.G. Functional thioredoxin reductase from pathogenic and free-living Leptospira spp. (2016), Free Radic. Biol. Med., 97, 1-13 .
[Tamaki 2015] Tamaki, S.; Maruta, T.; Sawa, Y.; Shigeoka, S.; Ishikawa, T. Biochemical and physiological analyses of NADPH-dependent thioredoxin reductase isozymes in Euglena gracilis (2015), Plant Sci., 236, 29-36 .
[Kirkensgaard 2014] Kirkensgaard, K.; Hagglund, P.; Shahpiri, A.; Finnie, C.; Henriksen, A.; Svensson, B. A novel twist on molecular interactions between thioredoxin and nicotinamide adenine dinucleotide phosphate-dependent thioredoxin reductase (2014), Proteins, 82, 607-619 .
[Ren 2018] Ren, X.; Zou, L.; Lu, J.; Holmgren, A. Selenocysteine in mammalian thioredoxin reductase and application of ebselen as a therapeutic (2018), Free Radic. Biol. Med., 127, 238-247 .
[Liao 2017] Liao, X.; Yang, F.; Li, H.; So, P.K.; Yao, Z.; Xia, W.; Sun, H. Targeting the thioredoxin reductase-thioredoxin system from Staphylococcus aureus by silver ions (2017), Inorg. Chem., 56, 14823-14830 .
[Mikheyeva 2019] Mikheyeva, I.; Thomas, J.; Kolar, S.; Corvaglia, A.; Gaia, N.; Leo, S.; Francois, P.; Liu, G.; Rawat, M.; Cheung, A. YpdA, a putative bacillithiol disulfide reductase, contributes to cellular redox homeostasis and virulence in Staphylococcus aureus (2019), Mol. Microbiol., 111, 1039-1056 .
[Nikkanen 2019] Nikkanen, L.; Guinea Diaz, M.; Toivola, J.; Tiwari, A.; Rintamaeki, E. Multilevel regulation of non-photochemical quenching andstate transitions by chloroplast NADPH-dependent thioredoxin reductase (2019), Physiol. Plant., 166, 211-225 .
[Cejudo 2021] Cejudo, F.J.; Gonzalez, M.C.; Perez-Ruiz, J.M. Redox regulation of chloroplast metabolism (2021), Plant Physiol., 186, 9-21 .
[Kameritsch 2021] Kameritsch, P.; Singer, M.; Nuernbergk, C.; Rios, N.; Reyes, A.M.; Schmidt, K.; Kirsch, J.; Schneider, H.; Mueller, S.; Pogoda, K.; Cui, R.; Kirchner, T.; de Wit, C.; Lange-Sperandio, B.; Pohl, U.; Conrad, M.; Radi, R.; Beck, H. The mitochondrial thioredoxin reductase system (TrxR2) in vascular endothelium controls peroxynitrite levels and tissue integrity (2021), Proc. Natl. Acad. Sci. USA, 118, e1921828118 .